Organism: Thermoanaerobacterales
Source: RegPrecise 3
Regulator type: Transcription factor
Regulation mode: activator
Genomes: Caldicellulosiruptor saccharolyticus DSM 8903 (3 genes); Anaerocellum thermophilum DSM 6725 (3 genes)
Most common sites: TGTAACATATGTTACC, GGTAACATATGTTACA

Regulated gene orthologs, most conserved first:
- frdX (4Fe-4S ferredoxin iron-sulfur binding domain protein): 2 of 2 genomes (Csac_1624, Athe_1172)
- hcp (Hydroxylamine reductase (EC 1.7.-.-)): 2 of 2 genomes (Csac_1625, Athe_1173)
- hcpR (Nitric oxide-resposive transcriptional regulator HcpR, Crp family): 2 of 2 genomes (Csac_1623, Athe_1171)

Regulog: HcpR - Thermoanaerobacterales
Biological process: Nitrosative stress response
Effector: Nitric oxide
Regulator family: CRP
